PRI2 (SGD:S000001528)
GO-CAM causal activity model. Organism: Saccharomyces cerevisiae S288C.

Annotated activities:
- PRI2 acts in double-strand break repair [mutant phenotype: PMID 10025407]
- PRI2 acts in DNA replication [mutant phenotype: PMID 2023935]
- PRI2 acts in DNA replication, synthesis of primer [direct assay: PMID 2644256]
Other statements:
- PRI2 (contributes to DNA-directed RNA polymerase activity) [genetic interaction: PMID 8436268]
- PRI2 (contributes to single-stranded DNA binding) [direct assay: PMID 20404922]
- PRI2 (located in nuclear envelope) [direct assay: PMID 15282802]
- PRI2 (located in nucleus) [direct assay: PMID 15282802]
- PRI2 (part of alpha DNA polymerase:primase complex) [direct assay: PMID 3888995]